# UDP-D-xylose:zeatin O-beta-D-xylosyltransferase
KEGG reaction R02119

[Equation]
UDP-D-xylose + Zeatin <=> UDP + O-beta-D-Xylosylzeatin

[Compounds]
  UDP (C00015, C9H14N2O12P2)
  UDP-D-xylose (C00190, C14H22N2O16P2)
  Zeatin (C00371, C10H13N5O)
  O-beta-D-Xylosylzeatin (C03300, C15H21N5O5)

[Substrate-product pairs]
  UDP / UDP-D-xylose (RC00005)
  Zeatin / O-beta-D-Xylosylzeatin (RC00059)

[Pathways]
  Zeatin biosynthesis (map00908)
  Biosynthesis of secondary metabolites (map01110)

[Enzymes]
  zeatin O-beta-D-xylosyltransferase (EC 2.4.2.40)

[Orthologs]
  zeatin O-xylosyltransferase (ZOX1, K13494)

[Cross-references]
  RHEA: 14724
